# MprA regulon

Organism: Escherichia coli str. K-12 substr. MG1655
Source: RegPrecise 3
Regulator type: Transcription factor
Regulation mode: repressor
Size: 5 genes in 2 operons
Method: comparative genomics reconstruction; positions are relative to the first gene's start codon

Regulated operons:
Operon acrA-acrB
  Site: ATTTGTGAATGTATGTACCATA at -106 (score 6.4)
  acrA (b0463): acriflavin resistance protein A
  acrB (b0462): acriflavin resistance protein B
Operon mprA-emrA-emrB
  Site: ATTTGTCACTGTCGTTACTATA at -51 (score 6.9)
  mprA (b2684): Transcriptional repressor mprA (EmrR protein)
  emrA (b2685): multidrug resistance protein A
  emrB (b2686): multidrug resistance protein B

Biological process: Multidrug resistance
Effector: 2,4-Dinitrophenol; Carbonyl cyanide m-chlorophenylhydrazone
Regulator family: MarR
Regulator locus tag: b2684
Regulog: MprA - Enterobacteriales
